# Neuronal tissues
Organism: Homo sapiens
Source: UniProt tissue, tissue

Members (7):
- CACNA1E, CD302, LRRTM2, LRRTM3, LRRTM4, NIPA1, PTBP2